SynGO synapse annotation of Chrna10
GO-CAM causal activity model. Organism: Rattus norvegicus.
Rationale: Previous data PMID:10875922: synaptic currents that inhibit cochlear hair cells is blocked by alphaBtx and strychnine. alpha9 nACHR subunit is specifically expressed in cochlear hair cells and is specifically targeted by alphaBtx and strychnin in these cells (alpha7 and muscle-type nAChRs that are also sensitive to alphaBtx are not expressed). This paper reports of the identification of the alpha10 subunit. alpha10 is expressed in cochlear hair cells and when co-epxressed in oocytes assebles into functional nACHRs with alpha9. These alpha/9alpha10 receptors have pharmacological properties that more resemble the cochlear nAChRs compared to alpha9 homopentamers. It is therefore generally believed that the cochlear nAChR is an alpha/9alpha10 heterpentamer.. Experimental description: - Overexpressed protein was of rat species: "Expression of Rat α10 Subunit in Xenopus laevis Oocytes."
Gene products: Chrna10

Annotated activities:
1. transmitter-gated monoatomic ion channel activity involved in regulation of postsynaptic membrane potential, enabled by Chrna10 [cell-based assay, over expression analysis, patch-clamp recording: PMID 11248107]
   occurs in: cholinergic synapse (part of cochlea) [PMID 11248107]